MIR633 (Homo sapiens): relations recorded in Comparative Toxicogenomics Database

MIR633 is affected by medroxyprogesterone acetate [PMID 22543862].